Organism: Bos taurus
Type: enzyme
General function: Involved in chloride channel activity

## Associated metabolites
Cholesterol

Protein: Cystic fibrosis transmembrane conductance regulator (gene CFTR, UniProt Q9TSX2, BMDBP02127, locus 4q23-q25)